A compound

[Properties]
Formula: C21H30O3
Exact mass: 330.2195
Mol weight: 330.46

[Classification]
Lipids > ST  Sterol lipids > ST02 Steroids > ST0203 C21 steroids (gluco/mineralocorticoids, progestogins) and derivatives

Name of this compound: 12alpha-Hydroxyprogesterone
KEGG compound C14654
Also called: 12alpha-Hydroxy-4-pregnene-3,20-dione

[Cross-references]
CAS: 19897-02-0
PubChem: 17395654
ChEBI: 34153
LIPIDMAPS: LMST02030148
J-GLOBAL: J337.174C
